Reaction class: N4x-N4y:*-C1b:C8x+O7x-C8x+O7x
KEGG reaction class RC03285 (atom-type changes at the reaction centre, the different atoms and the matched atoms)

[Substrate-product pairs]
- Isoxazolin-5-one / 3-(5-Oxoisoxazolin-2-yl)-L-alanine

[Reactions]
- O-Acetyl-L-serine + Isoxazolin-5-one <=> 3-(5-Oxoisoxazolin-2-yl)-L-alanine + Acetate (R10839)
